SynGO synapse annotation of Ina
GO-CAM causal activity model. Organism: Rattus norvegicus.
Rationale: Fig 3 shows that alpha-internexin concentrates in the PSD fraction upon cell fractionation of rat forebrain. This is verified by immuno-EM (DAB method) in Figure 6 where staining is only observed at the post-synaptic side, the presynaptic side remaining relatively clean. No quantification is offered. The authors comment "Immunoreactivity [of alpha-internexin) was clearly localized in the dendrites, spines and in most but not all PSDs (Fig. 6). Presynaptic structures were not stained. The specificity of the staining was confirmed by the lack of stainings with non-immune rabbit immunoglobulins (not shown)." p78 This seems also to hold in mouse brain, see additional reference.. Experimental description: Figure legend: "Subcellular distribution of a-internexin in the rat forebrain..." and M&M: "Male Wistar rats (4 weeks old) were examined immunohistochemically at both the light and electron microscopic levels. "

Annotated activities:
1. activity of Ina [cell fractionation, electron microscopy, immunodetection assay: PMID 9310396]
   occurs in: postsynapse (part of glutamatergic synapse (part of cerebral cortex)) [PMID 9310396]

2. activity of Ina [cell fractionation, electron microscopy, immunodetection assay: PMID 9310396]
   occurs in: postsynapse (part of glutamatergic synapse (part of forebrain)) [PMID 9310396]

Gene products: Ina